MNXR203557: reaction in the MetaNetX namespace

Reaction: 2-oxoglutarate (MNXM1368744) + (4aR,7S)-2-(adenosyl(5')diphospho(5)ribosyl)-7-amino-4-carbamoyl-4a,5,6,7-tetrahydro-2H-cyclopenta[c]pyridine-7-carboxylate (MNXM1412117) + O2 (MNXM735438) = CO2 (MNXM13) + (4aR,6S,7R)-2-(adenosyl(5')diphospho(5)ribosyl)-6-hydroxy-7-amino-4-carbamoyl-4a,5,6,7-tetrahydro-2H-cyclopenta[c]pyridine-7-carboxylate (MNXM1412125) + succinate (MNXM25)
Mass and charge balanced.
Compounds:
- 2-oxoglutarate (MNXM1368744; chebi:16810), C5H4O5, charge -2, SMILES O=C([O-])CCC(=O)C(=O)[O-]
- (4aR,7S)-2-(adenosyl(5')diphospho(5)ribosyl)-7-amino-4-carbamoyl-4a,5,6,7-tetrahydro-2H-cyclopenta[c]pyridine-7-carboxylate (MNXM1412117; chebi:232290), C25H32N8O16P2, charge -2, SMILES NC(=O)C1=CN([C@@H]2O[C@H](COP(=O)([O-])OP(=O)([O-])OC[C@H]3O[C@@H](N4C=NC5=C4N=CN=C5N)[C@H](O)[C@@H]3O)[C@@H](O)[C@H]2O)C=C2[C@H]1CC[C@@]2([NH3+])C(=O)[O-]
- O2 (MNXM735438; chebi:15379), O2, charge 0, SMILES O=O
- CO2 (MNXM13; chebi:16526), CO2, charge 0, SMILES O=C=O
- (4aR,6S,7R)-2-(adenosyl(5')diphospho(5)ribosyl)-6-hydroxy-7-amino-4-carbamoyl-4a,5,6,7-tetrahydro-2H-cyclopenta[c]pyridine-7-carboxylate (MNXM1412125; chebi:232309), C25H32N8O17P2, charge -2, SMILES NC(=O)C1=CN([C@@H]2O[C@H](COP(=O)([O-])OP(=O)([O-])OC[C@H]3O[C@@H](N4C=NC5=C4N=CN=C5N)[C@H](O)[C@@H]3O)[C@@H](O)[C@H]2O)C=C2[C@H]1C[C@H](O)[C@@]2([NH3+])C(=O)[O-]
- succinate (MNXM25; chebi:30031), C4H4O4, charge -2, SMILES O=C([O-])CCC(=O)[O-]

The same reaction in each source database:
- Rhea 82371: (4aR,7S)-2-(adenosyl(5')diphospho(5)ribosyl)-7-amino-4-carbamoyl-4a,5,6,7-tetrahydro-2H-cyclopenta[c]pyridine-7-carboxylate + 2-oxoglutarate + O2 = (4aR,6S,7R)-2-(adenosyl(5')diphospho(5)ribosyl)-6-hydroxy-7-amino-4-carbamoyl-4a,5,6,7-tetrahydro-2H-cyclopenta[c]pyridine-7-carboxylate + succinate + CO2
